UMP biosynthesis via salvage pathway in Shewanella sediminis (strain HAW-EB3)

Class: Pyrimidine metabolism

Sub-pathway: UMP from uracil
Step 1 of 1: Uracil phosphoribosyltransferase, gene upp (Ssed_1846), UniProt A8FUD4, EC 2.4.2.9
  UMP + diphosphate = 5-phospho-alpha-D-ribose 1-diphosphate + uracil [RHEA:13017]
  Cofactors: Mg(2+)
  Regulation: Allosterically activated by GTP.
  Evidence for the pathway: by sequence model
